Contraction in airway smooth muscle (ASM)
RGS proteins, GRKs, and beta-arrestins modulate G protein-mediated signaling pathways in asthma. Nathalie Fuentes, et al. Pharmacol Ther. ;223:107818-107818. PMC8192426, F1

G-protein-coupled receptors (GPCRs) associated with Gαq activate phospholipase C (PLCβ), which hydrolyzes phosphatidylinositol 4,5-bisphosphate (PIP2), and generate two lipid effectors: diacylglycerol (DAG) and inositol trisphosphate (IP3). IP3 liberates Ca2+ from the sarcoplasmic reticulum (SR) into the cytoplasm, stimulating Ca2+-calmodulin (Ca-CaM)-dependent myosin light chain kinase (MLCK). MLCK-mediated myosin light chain (MLC) phosphorylation promotes actin-myosin cross-bridging and ASM shortening. MLC phosphatase (MYPT-1) inhibits this pathway by dephosphorylating MLC. MYPT-1 is itself negatively regulated in a Ca2+-independent manner by: 1) RhoA/Rho kinase (ROCK)-mediated phosphorylation; 2) DAG-PKC-dependent activation of protein phosphatase 1 (CPI-17).

Candidate Homo sapiens genes, from OCR of the figure and alias matching: RHOA, RHO, STIM1
Candidate Mus musculus genes, from OCR of the figure and alias matching: Rhoa, Rho, Stim1
